MNXR176308: RXN-12202.c

Reaction: ATP (MNXM3) + 6-Phosphogluco-Maltodextrins (MNXM726188) + H2O (WATER) = Poly-6-Phosphogluco-Maltodextrins (MNXM726189) + AMP (MNXM728294) + phosphate (MNXM9)
Not balanced or not checked.
Compounds:
- ATP (MNXM3; chebi:30616), C10H12N5O13P3, charge -4, SMILES NC1=NC=NC2=C1N=CN2[C@@H]1O[C@H](COP(=O)([O-])OP(=O)([O-])OP(=O)([O-])[O-])[C@@H](O)[C@H]1O
- 6-Phosphogluco-Maltodextrins (MNXM726188; seedM:cpd22191), C18H28O15*4, charge 0, SMILES [*]OC[C@H]1O[C@H](O[C@H]2[C@H](O)[C@@H](O)[C@@H](O[C@H]3[C@H](O)[C@@H](O)C(O)O[C@@H]3CO[*])O[C@@H]2CO[*])[C@H](O)[C@@H](O)[C@@H]1[*]
- H2O (WATER; mnx:WATER), H2O, charge 0, SMILES [H]O[H]
- Poly-6-Phosphogluco-Maltodextrins (MNXM726189; seedM:cpd27888), C18H28O15*4, charge 0, SMILES [*]OC[C@H]1O[C@H](O[C@H]2[C@H](O)[C@@H](O)[C@@H](O[C@H]3[C@H](O)[C@@H](O)C(O)O[C@@H]3CO[*])O[C@@H]2CO[*])[C@H](O)[C@@H](O)[C@@H]1[*]
- AMP (MNXM728294; chebi:456215), C10H12N5O7P, charge -2, SMILES NC1=NC=NC2=C1N=CN2[C@@H]1O[C@H](COP(=O)([O-])[O-])[C@@H](O)[C@H]1O
- phosphate (MNXM9; chebi:43474), HO4P, charge -2, SMILES [H]OP(=O)([O-])[O-]
EC numbers: 2.7.9.5 (phosphoglucan, water dikinase)

The same reaction in each source database:
- ModelSEED rxn22522 (RXN-12202.c): H2O + ATP + 6-Phosphogluco-Maltodextrins = Phosphate + AMP + Poly-6-Phosphogluco-Maltodextrins
- ModelSEED rxn22523 (RXN-12202.d): H2O + ATP + 6-Phosphogluco-Maltodextrins = Phosphate + AMP + Poly-6-Phosphogluco-Maltodextrins
